One subsystem of iJN1463, a genome-scale metabolic model of Pseudomonas putida KT2440: 13 reactions and 9 genes.

reaction | equation | compartment | EC | gene rule | PMID
L-aspartate oxidase | L-Aspartate + H2O + O2 → Hydrogen peroxide + Ammonium + Oxaloacetate | cytosol | 1.4.3.2, 1.4.3.16 | nadB | -
L-aspartate oxidase | L-Aspartate + Ubiquinone-8 → H+ + Iminoaspartate + Ubiquinol-8 | cytosol | - | nadB | -
Quinolinate synthase | Dihydroxyacetone phosphate + Iminoaspartate → 2 H2O + Phosphate + Quinolinate | cytosol | 2.5.1.72 | nadA | -
Nicotinate-nucleotide diphosphorylase (carboxylating) | 2 H+ + 5-Phospho-alpha-D-ribose 1-diphosphate + Quinolinate → CO2 + Nicotinate D-ribonucleotide + Diphosphate | cytosol | 2.4.2.19 | nadC | -
Nicotinate-nucleotide adenylyltransferase | ATP + H+ + Nicotinate D-ribonucleotide ⇌ Deamino-NAD+ + Diphosphate | cytosol | 2.7.7.18, 2.7.7.1 | nadD | -
NAD synthase (nh3) | ATP + Deamino-NAD+ + Ammonium → AMP + H+ + Nicotinamide adenine dinucleotide + Diphosphate | cytosol | 6.3.5.1, 6.3.1.5 | nadE | -
L-aspartate oxidase | L-Aspartate + Fumarate → H+ + Iminoaspartate + Succinate | cytosol | 1.5.99 | nadB | -
L-aspartate oxidase | L-Aspartate + O2 → Hydrogen peroxide + H+ + Iminoaspartate | cytosol | 1.4.3.16 | nadB | -
NAD diphosphatase | H2O + Nicotinamide adenine dinucleotide → AMP + 2 H+ + NMN | cytosol | 3.6.1.22, 3.6.1.9 | nudC | -
Nicotinamide-nucleotide adenylyltransferase | ATP + H+ + NMN → Nicotinamide adenine dinucleotide + Diphosphate | cytosol | 2.7.7.18, 2.7.7.1 | nadD | -
Nicotinamide-nucleotide amidase | H2O + NMN → Ammonium + Nicotinate D-ribonucleotide | cytosol | 3.5.1.42 | pncC | -
NAD kinase | ATP + Nicotinamide adenine dinucleotide → ADP + H+ + Nicotinamide adenine dinucleotide phosphate | cytosol | 2.7.1.23 | ppnK | -
Nicotinic acid mononucleotide pyrophosphorylase | ATP + H2O + Nicotinate + 5-Phospho-alpha-D-ribose 1-diphosphate → ADP + Nicotinate D-ribonucleotide + Phosphate + Diphosphate | cytosol | 6.3.4.21 | pncB | -

Subsystem: Cofactor and Prosthetic Group Biosynthesis, Nicotinamide Biosynthesis